SynGO synapse annotation of Doc2b
Organism: Rattus norvegicus
Type: Gene Ontology causal activity model
Rationale: Fig.1: In vitro membrane fusion assays indicates that Doc2b accelerated fusion upon addition of 1 mM Ca2+ Fig.5: Doc2b knock-down specifically reduces the asynchronous phase of synaptic vesicle release. Experimental description: - no info on species in paper, obtained from M. Verhage who previously published on rat cDNA.
Gene products: Doc2b

Annotated activities:
1. activity of Doc2b [cell-based assay, cell-free assay, enzymatic activity assay, over expression analysis, patch-clamp recording: PMID 22036572]
   part of: calcium-dependent activation of synaptic vesicle fusion (occurs in glutamatergic synapse (part of hippocampal formation)) [PMID 22036572]